Causal activity model. Organism: Danio rerio.

1. activity of mfsd2aa [mutant phenotype: PMID 31429822]
   is causally upstream of or within regulation of blood-brain barrier permeability [mutant phenotype: PMID 31429822]

Gene products: mfsd2aa

Model: enabled by mfsd2aa Drer ZDB-PUB-190821-6